Naa20, N(alpha)-acetyltransferase 20, NatB catalytic subunit (Mus musculus)

Lipid-related gene in the LIPID MAPS Proteome Database (LMP004799). Gene ID 67877. UniProt P61600.

Synonyms: 1500004D14Rik; 2900026I01Rik; AU041458; D2Ertd186e; Nat5
Alternate names: N-alpha-acetyltransferase 20; natB catalytic subunit; natB complex subunit NAT5; methionine N-acetyltransferase; N-acetyltransferase 5 (ARD1 homolog, S. cerevisiae); N-alpha-acetyltransferase 20, NatB catalytic subunit; N-terminal acetyltransferase B complex catalytic subunit NAT5; N-terminal acetyltransferase B complex catalytic subunit NAA20
Map Location: 2 H1 2 71.28 cM
EC Number: 2.3.1.88
Catalytic Activity: Acetyl-CoA + peptide = N(alpha)-acetylpeptide + CoA.
Function: Catalytic subunit of the NatB complex which catalyzes acetylation of the N-terminal methionine residues of peptides beginning with Met-Asp, Met-Glu, Met-Asn and Met-Gln. Proteins with cell cycle functions are overrepresented in the pool of NatB substrates. Required for maintaining the structure and function of actomyosin fibers and for proper cellular migration (By similarity). {ECO:0000250}.
Similarity: Belongs to the acetyltransferase family. ARD1 subfamily. {ECO:0000305}.
Similarity: Contains 1 N-acetyltransferase domain. {ECO:0000255 PROSITE-ProRule:PRU00532}.
Subcellular Location: Cytoplasm {ECO:0000250}. Nucleus {ECO:0000250}.
Subunit: Component of the N-terminal acetyltransferase B (NatB) complex which is composed of NAA20 and NAA25. {ECO:0000250}.
GO component: cytoplasm (IEA); nucleus (IEA); Fpeptide alpha-N-acetyltransferase activity (IEA)
Domains: Acyl-CoA N-acyltransferase; GNAT domain